iEC1368_DH5a: Inorganic Ion Transport and Metabolism
Organism: Escherichia coli DH5[alpha]
112 reactions and 82 genes.
The model file names no subsystems; reactions are grouped by the subsystem or pathway that their identifiers have in BiGG, VMH, KEGG or MetaCyc, so a group may be only a fragment of its pathway.

1. Silver transport out via proton antiport (AGt3)
   Silver [cytosol] + H+ [extracellular space] -> Silver [extracellular space] + H+ [cytosol]
   Genes: CusC and CusF and CusB and CusA
   MetaNetX MNXR95620

2. Aerobactin reductase (ARBTNR1)
   2 Aerobactin + Flavin adenine dinucleotide reduced -> 2 Aerobactin minus Fe3 + Flavin adenine dinucleotide oxidized + 2 Fe2+ + 2 H+  (cytosol)
   MetaNetX MNXR95924

3. Aerobactin secretion (to periplasm) (ARBTNtpp)
   Aerobactin minus Fe3 [cytosol] + H+ [periplasm] -> Aerobactin minus Fe3 [periplasm] + H+ [cytosol]
   MetaNetX MNXR95931

4. Iron (Fe+2) transport out via proton antiport (periplasm) (FE2t3pp)
   Fe2+ [cytosol] + H+ [periplasm] -> Fe2+ [periplasm] + H+ [cytosol]
   Genes: FieF
   Rhea 29441, 29439; MetaNetX MNXR99506

5. Iron (II) transport via ABC system (periplasm) (FE2abcpp)
   ATP [cytosol] + Fe2+ [periplasm] + H2O [cytosol] -> ADP [cytosol] + Fe2+ [cytosol] + H+ [cytosol] + Phosphate [cytosol]
   Genes: FeoB
   MetaNetX MNXR99504

6. Iron (II) transport in via proton symport (periplasm) (FE2t2pp)
   Fe2+ [periplasm] + H+ [periplasm] -> Fe2+ [cytosol] + H+ [cytosol]
   Genes: MntH
   Rhea 29579, 29582; MetaNetX MNXR99501

7. Iron (+2) transport in via permease (no H+) (FE2tpp)
   Fe2+ [periplasm] -> Fe2+ [cytosol]
   Genes: ZupT
   Rhea 28488, 28487; MetaNetX MNXR99505

8. Ferroxidase (FEROpp), EC 1.16.3.1
   4 Fe2+ + 4 H+ + O2 -> 4 Iron (Fe3+) + 2 H2O  (periplasm)
   Genes: CueO
   Rhea 11437, 11149; KEGG R00078; MetaNetX MNXR99561

9. Iron (III) transport via ABC system (periplasm to cytoplasm) (FE3abcpp), EC 3.6.3.30
   ATP [cytosol] + Iron (Fe3+) [periplasm] + H2O [cytosol] -> ADP [cytosol] + Iron (Fe3+) [cytosol] + H+ [cytosol] + Phosphate [cytosol]
   Rhea 12335, 12332; MetaNetX MNXR99525

10. Aerobactin reductase (ARBTNR2)
   2 Aerobactin + Reduced FMN -> 2 Aerobactin minus Fe3 + 2 Fe2+ + FMN + 2 H+  (cytosol)
   MetaNetX MNXR95925

11. Aerobactin reductase (ARBTNR3)
   2 Aerobactin + Reduced riboflavin -> 2 Aerobactin minus Fe3 + 2 Fe2+ + 2 H+ + Riboflavin  (cytosol)
   MetaNetX MNXR95926

12. Aerobactin Fe-loading reaction (spontaneous) (ARBTNexs)
   Aerobactin minus Fe3 + Iron (Fe3+) -> Aerobactin  (extracellular space)
   Genes: none (spontaneous)
   MetaNetX MNXR95928

13. Calcium (Ca+2) transport out via proton antiport (periplasm) (CA2t3pp)
   Calcium [cytosol] + H+ [periplasm] -> Calcium [periplasm] + H+ [cytosol]
   Genes: ChaA
   MetaNetX MNXR96437

14. Calcium / sodium antiporter (1:1) (CAt6pp)
   Calcium [cytosol] + Sodium [periplasm] <-> Calcium [periplasm] + Sodium [cytosol]
   Genes: YrbG
   Rhea 29258, 29256; MetaNetX MNXR96460

15. Copper (Cu +1) ABC transporter (periplasm) (CU1abcpp), EC 3.6.3.54
   ATP [cytosol] + Cu+ [cytosol] + H2O [cytosol] -> ADP [cytosol] + Cu+ [periplasm] + H+ [cytosol] + Phosphate [cytosol]
   Genes: CopA
   Rhea 25795, 25794; MetaNetX MNXR96949

16. Cuprous Oxidase (Cu+1) (CU1Opp), EC 1.16.3
   4 Cu+ + 4 H+ + O2 -> 4 Copper + 2 H2O  (periplasm)
   Genes: CueO
   Rhea 30086, 30085; MetaNetX MNXR96948

17. Copper transport in via permease (no H+) (CU2tpp)
   Copper [periplasm] -> Copper [cytosol]
   Genes: ZupT
   Rhea 28705, 28706; MetaNetX MNXR96951

18. Copper (Cu+2) ABC transporter (periplasm) (CU2abcpp), EC 3.6.3.4
   ATP [cytosol] + Copper [cytosol] + H2O [cytosol] -> ADP [cytosol] + Copper [periplasm] + H+ [cytosol] + Phosphate [cytosol]
   Genes: ZntA
   Rhea 10376, 10377; MetaNetX MNXR96950

19. Cyanide sulfurtransferase (periplasmic) (CYANSTpp), EC 2.8.1.1
   Hydrogen cyanide + Thiosulfate -> H+ + Sulfite + Thiocyanate  (periplasm)
   Genes: PspE
   Rhea 16883, 16884; KEGG R01931; MetaNetX MNXR138187

20. Chloride transport out via proton antiport (2:1) (periplasm) (CLt3_2pp)
   2 Chloride [periplasm] + H+ [cytosol] -> 2 Chloride [cytosol] + H+ [periplasm]
   Genes: ClcA or ClcB
   Rhea 29569, 29567; MetaNetX MNXR96796

21. Coprogen(Fe(III)) reductase (CPGNR1)
   2 Coprogen + Flavin adenine dinucleotide reduced -> 2 Coprogen unloaded (no Fe(III)) + Flavin adenine dinucleotide oxidized + 2 Fe2+ + 2 H+  (cytosol)
   MetaNetX MNXR96868

22. Coprogen unloaded secretion (CPGNUtpp)
   Coprogen unloaded (no Fe(III)) [cytosol] + H+ [periplasm] -> Coprogen unloaded (no Fe(III)) [periplasm] + H+ [cytosol]
   MetaNetX MNXR96872

23. Coprogen unloaded secretion (extracellular) (CPGNUtex)
   Coprogen unloaded (no Fe(III)) [periplasm] + H+ [periplasm] -> Coprogen unloaded (no Fe(III)) [extracellular space] + H+ [cytosol]
   MetaNetX MNXR96871

24. Coprogen Fe-loading reaction (spontaneaous) (CPGNexs)
   Coprogen unloaded (no Fe(III)) + Iron (Fe3+) -> Coprogen  (extracellular space)
   Genes: none (spontaneous)
   MetaNetX MNXR96874

25. Coprogen(Fe(III)) reductase (CPGNR2)
   2 Coprogen + Reduced FMN -> 2 Coprogen unloaded (no Fe(III)) + 2 Fe2+ + FMN + 2 H+  (cytosol)
   MetaNetX MNXR96869

26. Coprogen(Fe(III)) reductase (CPGNR3)
   2 Coprogen + Reduced riboflavin -> 2 Coprogen unloaded (no Fe(III)) + 2 Fe2+ + 2 H+ + Riboflavin  (cytosol)
   MetaNetX MNXR96870

27. FMNH2-dependent monooxygenase (FDMO), EC 1.14.14.5
   Reduced FMN + Isethionic acid + O2 -> FMN + Glycolaldehyde + H2O + H+ + Sulfite  (cytosol)
   Genes: SsuD
   Rhea 29718, 29715; MetaNetX MNXR99485

28. FMNH2-dependent monooxygenase (methanesulfonate) (FDMO2), EC 1.14.14.34, 1.14.14.5
   Reduced FMN + Methanesulfonate + O2 -> Formaldehyde + FMN + H2O + H+ + Sulfite  (cytosol)
   Genes: SsuD
   Rhea 29307, 29309; KEGG R10206; MetaNetX MNXR99487

29. FMNH2-dependent monooxygenase (ethanesulfonate) (FDMO3)
   Ethanesulfonate + Reduced FMN + O2 -> Acetaldehyde + FMN + H2O + H+ + Sulfite  (cytosol)
   Genes: SsuD
   Rhea 29730, 29727; MetaNetX MNXR99489

30. FMNH2-dependent monooxygenase (butanesulfonate) (FDMO4), EC 1.14.14.5
   Butanesulfonate + Reduced FMN + O2 -> Butanal + FMN + H2O + H+ + Sulfite  (cytosol)
   Genes: SsuD
   MetaNetX MNXR99491

31. FMNH2-dependent monooxygenase (sulfoacetate) (FDMO6)
   Reduced FMN + O2 + Sulfoacetate -> FMN + Glyoxylate + H2O + H+ + Sulfite  (cytosol)
   Genes: SsuD
   Rhea 29312, 29311; MetaNetX MNXR99495

32. Iron transport from ferric-dicitrate via ABC system (periplasm) (FE3DCITabcpp)
   ATP [cytosol] + Fe(III)dicitrate [periplasm] + H2O [cytosol] -> ADP [cytosol] + 2 Citrate [cytosol] + Iron (Fe3+) [cytosol] + H+ [cytosol] + Phosphate [cytosol]
   Genes: FecB and FecC and FecD and FecE
   MetaNetX MNXR99508

33. Ferric 2,3-dihydroxybenzoylserine transport via ABC system (periplasm) (FE3DHBZSabcpp)
   ATP [cytosol] + Ferric 2,3-dihydroxybenzoylserine [periplasm] + H2O [cytosol] -> ADP [cytosol] + Ferric 2,3-dihydroxybenzoylserine [cytosol] + H+ [cytosol] + Phosphate [cytosol]
   Genes: FepB and FepC and FepD and FepG
   MetaNetX MNXR99511

34. Release of Fe(III) from ferric 2,3-dihydroxybenzoylserine (FE3DHBZR)
   Ferric 2,3-dihydroxybenzoylserine -> 2,3-dihydroxybenzoylserine + Iron (Fe3+)  (cytosol)
   MetaNetX MNXR99510

35. Ferric-dicitrate transport via ABC system (periplasm) (FE3HOXabcpp)
   ATP [cytosol] + Fe(III)hydroxamate [periplasm] + H2O [cytosol] -> ADP [cytosol] + Fe(III)hydroxamate [cytosol] + H+ [cytosol] + Phosphate [cytosol]
   Genes: FhuB and FhuC and FhuD
   MetaNetX MNXR99519

36. Fe(III)hydroxamate reductase (FE3HOXR1)
   Flavin adenine dinucleotide reduced + 2 Fe(III)hydroxamate -> Flavin adenine dinucleotide oxidized + 2 Fe2+ + 2 Fe(III)hydoxamate, unloaded + 2 H+  (cytosol)
   MetaNetX MNXR99514

37. Fe(III)hydroxamate unloaded secretion (FE3HOXUtex)
   Fe(III)hydoxamate, unloaded [cytosol] + H+ [periplasm] -> Fe(III)hydoxamate, unloaded [periplasm] + H+ [cytosol]
   MetaNetX MNXR99517

38. Fe(III)hydroxamate unloaded secretion (extracellular) (FE3HOXUtpp)
   Fe(III)hydoxamate, unloaded [periplasm] + H+ [periplasm] -> Fe(III)hydoxamate, unloaded [extracellular space] + H+ [cytosol]
   MetaNetX MNXR99518

39. Fe(III) hydroxamate Fe-loading reaction (spontaneaous) (FE3HOXexs)
   Iron (Fe3+) + Fe(III)hydoxamate, unloaded -> Fe(III)hydroxamate  (extracellular space)
   Genes: none (spontaneous)
   MetaNetX MNXR99520

40. Fe(III)hydroxamate reductase (FE3HOXR2)
   2 Fe(III)hydroxamate + Reduced FMN -> 2 Fe2+ + 2 Fe(III)hydoxamate, unloaded + FMN + 2 H+  (cytosol)
   MetaNetX MNXR99515

41. Fe(III)hydroxamate reductase (FE3HOXR3)
   2 Fe(III)hydroxamate + Reduced riboflavin -> 2 Fe2+ + 2 Fe(III)hydoxamate, unloaded + 2 H+ + Riboflavin  (cytosol)
   MetaNetX MNXR99516

42. Ferrichrome transport via ABC system (periplasm) (FECRMabcpp), EC 3.6.3.34
   ATP [cytosol] + Ferrichrome [periplasm] + H2O [cytosol] -> ADP [cytosol] + Ferrichrome [cytosol] + H+ [cytosol] + Phosphate [cytosol]
   Genes: FhuB and FhuC and FhuD
   MetaNetX MNXR99535

43. Ferrichrome reductase (FECRMR1)
   Flavin adenine dinucleotide reduced + 2 Ferrichrome -> Flavin adenine dinucleotide oxidized + 2 Fe2+ + 2 Ferrichrome minus Fe(III) + 2 H+  (cytosol)
   MetaNetX MNXR99530

44. Ferrichrome (minus Fe) secretion (to periplasm) (FECRMUtpp)
   Ferrichrome minus Fe(III) [cytosol] + H+ [periplasm] -> Ferrichrome minus Fe(III) [periplasm] + H+ [cytosol]
   MetaNetX MNXR99534

45. Ferrichrome (minus Fe) secretion (to extracellular) (FECRMUtex)
   Ferrichrome minus Fe(III) [periplasm] + H+ [periplasm] -> Ferrichrome minus Fe(III) [extracellular space] + H+ [cytosol]
   MetaNetX MNXR99533

46. Ferrichrome Fe(III)-loading reaction (spontaneous) (FECRMexs)
   Iron (Fe3+) + Ferrichrome minus Fe(III) -> Ferrichrome  (extracellular space)
   Genes: none (spontaneous)
   MetaNetX MNXR99536

47. Ferrichrome reductase (FECRMR2)
   2 Ferrichrome + Reduced FMN -> 2 Fe2+ + 2 Ferrichrome minus Fe(III) + FMN + 2 H+  (cytosol)
   MetaNetX MNXR99531

48. Ferrichrome reductase (FECRMR3)
   2 Ferrichrome + Reduced riboflavin -> 2 Fe2+ + 2 Ferrichrome minus Fe(III) + 2 H+ + Riboflavin  (cytosol)
   MetaNetX MNXR99532

49. Fe-enterobactin transport via ABC system (periplasm) (FEENTERabcpp), EC 3.6.3.34
   ATP [cytosol] + Fe-enterobactin [periplasm] + H2O [cytosol] -> ADP [cytosol] + Fe-enterobactin [cytosol] + H+ [cytosol] + Phosphate [cytosol]
   Genes: FepB and FepC and FepD and FepG
   MetaNetX MNXR99546

50. Enterochelin Esterase (Fe containing) (ENTERES2)
   Fe-enterobactin + 3 H2O -> 3 2,3-dihydroxybenzoylserine + Iron (Fe3+) + 3 H+  (cytosol)
   Genes: Fes
   Rhea 30114, 30111; MetaNetX MNXR97935

51. Fe-enterobactin reduction (Fe(III)-unloading) (FEENTERR1)
   Flavin adenine dinucleotide reduced + 2 Fe-enterobactin -> 2 Enterochelin + Flavin adenine dinucleotide oxidized + 2 Fe2+ + 2 H+  (cytosol)
   MetaNetX MNXR99543

52. Enterochelin Esterase (ENTERES), EC 3.1.1
   Enterochelin + 3 H2O -> 3 2,3-dihydroxybenzoylserine + 3 H+  (cytosol)
   Genes: Fes
   Rhea 28021, 28019; MetaNetX MNXR97934

53. Fe-enterobactin reduction (Fe(III)-unloading) (FEENTERR2)
   2 Fe-enterobactin + Reduced FMN -> 2 Enterochelin + 2 Fe2+ + FMN + 2 H+  (cytosol)
   MetaNetX MNXR99544

54. Fe-enterobactin reduction (Fe(III)-unloading) (FEENTERR3)
   2 Fe-enterobactin + Reduced riboflavin -> 2 Enterochelin + 2 Fe2+ + 2 H+ + Riboflavin  (cytosol)
   MetaNetX MNXR99545

55. Enterochelin transport (secretion periplasm) (FEENTERtex)
   Enterochelin [periplasm] + H+ [periplasm] -> Enterochelin [extracellular space] + H+ [cytosol]
   Genes: TolC
   MetaNetX MNXR99548

56. Enterobactin Fe(III) binding (spontaneous) (FEENTERexs)
   Enterochelin + Iron (Fe3+) -> Fe-enterobactin  (extracellular space)
   Genes: none (spontaneous)
   MetaNetX MNXR99547

57. Ferroxamine transport via ABC system (periplasm) (FEOXAMabcpp)
   ATP [cytosol] + Generic ferrioxamine-Fe-III [periplasm] + H2O [cytosol] -> ADP [cytosol] + Generic ferrioxamine-Fe-III [cytosol] + H+ [cytosol] + Phosphate [cytosol]
   Genes: FhuB and FhuC and FhuD
   MetaNetX MNXR143100

58. Ferroxamine reductase (FEOXAMR1)
   Flavin adenine dinucleotide reduced + 2 Generic ferrioxamine-Fe-III -> Flavin adenine dinucleotide oxidized + 2 Fe2+ + 2 Ferroxamine minus Fe(3) + 2 H+  (cytosol)
   Genes: FhuF
   MetaNetX MNXR143097

59. Ferroxamine (minus Fe3) secretion (to periplasm) (FEOXAMUtpp)
   Ferroxamine minus Fe(3) [cytosol] + H+ [periplasm] -> Ferroxamine minus Fe(3) [periplasm] + H+ [cytosol]
   MetaNetX MNXR99555

60. Ferroxamine (minus Fe3) secretion (to extracellular) (FEOXAMUtex)
   Ferroxamine minus Fe(3) [periplasm] + H+ [periplasm] -> Ferroxamine minus Fe(3) [extracellular space] + H+ [cytosol]
   MetaNetX MNXR99554

61. Ferroxamine Fe3-loading reaction (spontaneous) (FEOXAMexs)
   Iron (Fe3+) + Ferroxamine minus Fe(3) -> Generic ferrioxamine-Fe-III  (extracellular space)
   Genes: none (spontaneous)
   MetaNetX MNXR143101

62. Ferroxamine reductase (FEOXAMR2)
   2 Generic ferrioxamine-Fe-III + Reduced FMN -> 2 Fe2+ + 2 Ferroxamine minus Fe(3) + FMN + 2 H+  (cytosol)
   Genes: FhuF
   MetaNetX MNXR143098

63. Ferroxamine reductase (FEOXAMR3)
   2 Generic ferrioxamine-Fe-III + Reduced riboflavin -> 2 Fe2+ + 2 Ferroxamine minus Fe(3) + 2 H+ + Riboflavin  (cytosol)
   Genes: FhuF
   MetaNetX MNXR143099

64. Hydrogen sulfide oxidation (H2SO)
   Hydrogen sulfide + 2 O2 -> 2 H+ + Sulfate  (cytosol)
   MetaNetX MNXR100493

65. Mercury (Hg+2) ABC transporter (periplasm) (HG2abcpp)
   ATP [cytosol] + H2O [cytosol] + Mercury charged 2 [cytosol] -> ADP [cytosol] + H+ [cytosol] + Mercury charged 2 [periplasm] + Phosphate [cytosol]
   Genes: ZntA
   MetaNetX MNXR100623

66. Mercury (Hg+2) transport out via proton antiport (periplasm) (HG2t3pp)
   H+ [periplasm] + Mercury charged 2 [cytosol] -> H+ [cytosol] + Mercury charged 2 [periplasm]
   Genes: FieF
   MetaNetX MNXR100624

67. Magnesium (Mg+2) transport in/out via proton antiport (periplasm) (MG2t3_2pp)
   2 H+ [cytosol] + Magnesium [periplasm] <-> 2 H+ [periplasm] + Magnesium [cytosol]
   MetaNetX MNXR101508

68. Molybdate transport via ABC system (periplasm) (MOBDabcpp), EC 3.6.3.29
   ATP [cytosol] + H2O [cytosol] + Molybdate [periplasm] -> ADP [cytosol] + H+ [cytosol] + Molybdate [cytosol] + Phosphate [cytosol]
   Genes: (ModA and YbhA and ModC) or (CysA and CysU and CysW and Sbp) or (CysA and CysP and CysU and CysW)
   Rhea 22020, 22023; MetaNetX MNXR101689

69. Magnesium (+2) transport in via diffusion (MG2tpp)
   Magnesium [periplasm] -> Magnesium [cytosol]
   Genes: CorA
   Rhea 29827, 29828; MetaNetX MNXR101507

70. Magnesium (Mg+2) ABC transporter (ubtake, periplasm) (MG2uabcpp), EC 3.6.3.2
   ATP [cytosol] + H2O [cytosol] + Magnesium [periplasm] -> ADP [cytosol] + H+ [cytosol] + Magnesium [cytosol] + Phosphate [cytosol]
   Genes: MgtA
   Rhea 10261, 10262; MetaNetX MNXR101505

71. Nitrious oxide transport (diffusion) (N2Otpp)
   Nitrous oxide [periplasm] <-> Nitrous oxide [cytosol]
   Genes: none (spontaneous)
   MetaNetX MNXR101797

72. NO transport (diffusion) (NOtpp)
   Nitric oxide [periplasm] <-> Nitric oxide [cytosol]
   Genes: none (spontaneous)
   MetaNetX MNXR101998

73. O2 transport via diffusion (periplasm) (O2tpp)
   O2 [periplasm] <-> O2 [cytosol]
   Genes: none (spontaneous)
   MetaNetX MNXR102090

74. Sodium proton antiporter (H:NA is 1.5) (periplasm) (NAt3_1p5pp)
   3 H+ [periplasm] + 2 Sodium [cytosol] -> 3 H+ [cytosol] + 2 Sodium [periplasm]
   Genes: NhaB
   Rhea 29249, 29250; MetaNetX MNXR101914

75. Sodium proton antiporter (H:NA is 2) (periplasm) (NAt3_2pp)
   2 H+ [periplasm] + Sodium [cytosol] -> 2 H+ [cytosol] + Sodium [periplasm]
   Genes: NhaA
   Rhea 29252, 29251; MetaNetX MNXR101915

76. Sodium transport out via proton antiport (cytoplasm to periplasm) (NAt3pp)
   H+ [periplasm] + Sodium [cytosol] -> H+ [cytosol] + Sodium [periplasm]
   Genes: MdfA or ChaA
   Rhea 29422, 29420; MetaNetX MNXR101803

77. Phosphate reversible transport via symport (periplasm) (PIt2rpp)
   H+ [periplasm] + Phosphate [periplasm] <-> H+ [cytosol] + Phosphate [cytosol]
   Genes: PitB or PitA
   Rhea 29939, 29941; MetaNetX MNXR102872

78. Phosphate transport via ABC system (uptake, periplasm) (PIuabcpp), EC 3.6.3.27
   ATP [cytosol] + H2O [cytosol] + Phosphate [periplasm] -> ADP [cytosol] + H+ [cytosol] + 2 Phosphate [cytosol]
   Genes: PstA and PstB and PstC and PstS
   Rhea 24441, 24442; MetaNetX MNXR102870

79. Ammonia reversible transport (periplasm) (NH4tpp)
   Ammonium [periplasm] <-> Ammonium [cytosol]
   Genes: AmtB (can also be spontaneous)
   Rhea 28749, 28748; MetaNetX MNXR101950

80. Selenite transport via proton symport (periplasm) (SLNTtpp)
   H+ [periplasm] + Selenite [periplasm] -> H+ [cytosol] + Selenite [cytosol]
   Genes: CysA and CysP and CysU and CysW
   MetaNetX MNXR104445

81. Selenate glutathione reductase (SELGTHR)
   4 Reduced glutathione + 2 H+ + Selenite -> Selenodiglutathione + Oxidized glutathione + 3 H2O  (cytosol)
   Rhea 34906, 34903; KEGG R09367; MetaNetX MNXR104318

82. Selenate glutathione reductase II (SELGTHR2)
   Selenodiglutathione + H+ + Nicotinamide adenine dinucleotide phosphate - reduced -> Glutathiolselenolate + Reduced glutathione + Nicotinamide adenine dinucleotide phosphate  (cytosol)
   MetaNetX MNXR104319

83. Selenate glutathione reductase III (SELGTHR3)
   Glutathiolselenolate + Nicotinamide adenine dinucleotide phosphate - reduced -> Reduced glutathione + Nicotinamide adenine dinucleotide phosphate + Selenide  (cytosol)
   MetaNetX MNXR104320

84. Arsenate reductase (ASR), EC 1.20.4.1
   Arsenate + 2 Reduced glutathione -> Arsenite + Oxidized glutathione + H2O  (cytosol)
   Genes: ArsC and GrxB
   MetaNetX MNXR96113

85. SO2 transport via diffusion (periplasm) (SO2tpp)
   Sulfur dioxide [periplasm] <-> Sulfur dioxide [cytosol]
   Genes: none (spontaneous)
   MetaNetX MNXR104456

86. Sulfate transport in via proton symport (periplasm to cytoplasm) (SO4t2pp)
   H+ [periplasm] + Sulfate [periplasm] -> H+ [cytosol] + Sulfate [cytosol]
   Genes: YchM
   Rhea 28575, 28574; MetaNetX MNXR104466

87. Selenate transport via proton symport (periplasm) (SELtpp)
   2 H+ [periplasm] + Selenate [periplasm] -> 2 H+ [cytosol] + Selenate [cytosol]
   Genes: CysA and CysP and CysU and CysW
   MetaNetX MNXR104328

88. Selenate reductase (SELR)
   Menaquinol 8 + Selenate -> H2O + Menaquinone 8 + Selenite  (cytosol)
   Genes: YnfE and YnfF and YnfG and YnfH
   Rhea 34939, 34940; MetaNetX MNXR104323

89. Sulfate transport via ABC system (periplasm) (SULabcpp), EC 3.6.3.25
   ATP [cytosol] + H2O [cytosol] + Sulfate [periplasm] -> ADP [cytosol] + H+ [cytosol] + Phosphate [cytosol] + Sulfate [cytosol]
   Genes: (CysA and CysP and CysU and CysW) or (ModA and YbhA and ModC) or (CysA and CysU and CysW and Sbp)
   Rhea 10192, 10193; MetaNetX MNXR104655

90. Thiosulfate transport via ABC system (periplasm) (TSULabcpp), EC 3.6.3.25
   ATP [cytosol] + H2O [cytosol] + Thiosulfate [periplasm] -> ADP [cytosol] + H+ [cytosol] + Phosphate [cytosol] + Thiosulfate [cytosol]
   Genes: (CysA and CysP and CysU and CysW) or (CysA and CysU and CysW and Sbp)
   Rhea 29872, 29873; MetaNetX MNXR104964

91. Tungstate transport via ABC system (periplasm) (TUNGSabcpp), EC 3.6.3.55
   ATP [cytosol] + H2O [cytosol] + Tungstate [periplasm] -> ADP [cytosol] + H+ [cytosol] + Phosphate [cytosol] + Tungstate [cytosol]
   Genes: ModA and YbhA and ModC
   Rhea 35030, 35028; MetaNetX MNXR104978

92. Cadmium (Cd+2) ABC transporter (periplasm) (CD2abcpp), EC 3.6.3.46, 3.6.3.3
   ATP [cytosol] + Cadmium [cytosol] + H2O [cytosol] -> ADP [cytosol] + Cadmium [periplasm] + H+ [cytosol] + Phosphate [cytosol]
   Genes: ZntA
   Rhea 12134, 12135; MetaNetX MNXR96495

93. Cadmium (+2) transport in via permease (no H+) (CD2tpp)
   Cadmium [periplasm] -> Cadmium [cytosol]
   Genes: ZupT
   Rhea 28709, 28708; MetaNetX MNXR96499

94. Cadmium (Cd+2) transport out via proton antiport (periplasm) (CD2t3pp)
   Cadmium [cytosol] + H+ [periplasm] -> Cadmium [periplasm] + H+ [cytosol]
   Genes: FieF or ZitB
   Rhea 28740, 28741; MetaNetX MNXR96497

95. Cobalt (Co+2) ABC transporter (periplasm) (COBALT2abcpp)
   ATP [cytosol] + Co2+ [cytosol] + H2O [cytosol] -> ADP [cytosol] + Co2+ [periplasm] + H+ [cytosol] + Phosphate [cytosol]
   Genes: ZntA
   Rhea 32782, 32779; MetaNetX MNXR96819

96. Cobalt transport in via permease (no H+) (COBALT2tpp)
   Co2+ [periplasm] -> Co2+ [cytosol]
   Genes: ZupT or CorA
   Rhea 28579, 28580; MetaNetX MNXR96821

97. Cobalt (Co+2) transport out via proton antiport (periplasm) (COBALT2t3pp)
   Co2+ [cytosol] + H+ [periplasm] -> Co2+ [periplasm] + H+ [cytosol]
   Genes: ZitB or FieF
   MetaNetX MNXR96820

98. Potassium ABC transporter (periplasm) (Kabcpp), EC 3.6.3.10, 3.6.3.12
   ATP [cytosol] + H2O [cytosol] + Potassium [periplasm] -> ADP [cytosol] + H+ [cytosol] + Potassium [cytosol] + Phosphate [cytosol]
   Genes: (KdpA and KdpB and KdpC) or (KdpA and KdpB and KdpC and Deleted)
   Rhea 16777, 16778; MetaNetX MNXR100657

99. Potassium transport out via proton antiport (periplasm) (Kt3pp)
   H+ [periplasm] + Potassium [cytosol] -> H+ [cytosol] + Potassium [periplasm]
   Genes: ChaA or MdfA or KefB or KefC
   Rhea 29470, 29467; MetaNetX MNXR100939

100. Potassium transport in via proton symport (periplasm) (Kt2pp)
   H+ [periplasm] + Potassium [periplasm] -> H+ [cytosol] + Potassium [cytosol]
   Genes: (SapD and TrkA and TrkH) or Kch or (SapD and TrkA and TrkG) or Kup
   Rhea 28490, 28493; MetaNetX MNXR100951

101. Manganese (Mn+2) transport out via proton antiport (periplasm) (MN2t3pp)
   H+ [periplasm] + Manganese [cytosol] -> H+ [cytosol] + Manganese [periplasm]
   Genes: FieF or ZitB
   MetaNetX MNXR101669

102. Manganese transport in via permease (no H+) (MN2tpp)
   Manganese [periplasm] -> Manganese [cytosol]
   Genes: ZupT
   Rhea 28702, 28699; MetaNetX MNXR101670

103. Nitrate transport in via nitrite antiport (periplasm) (NO3t7pp)
   Nitrite [cytosol] + Nitrate [periplasm] -> Nitrite [periplasm] + Nitrate [cytosol]
   Genes: NarK or NarU
   Rhea 28746, 28743; MetaNetX MNXR101995

104. Nitrite transport in via proton symport, reversible (periplasm) (NO2t2rpp)
   H+ [periplasm] + Nitrite [periplasm] <-> H+ [cytosol] + Nitrite [cytosol]
   Genes: NirC or NarK
   MetaNetX MNXR101984

105. Nickle (Ni+2) ABC transporter (periplasm) (NI2abcpp), EC 3.6.3.24
   ATP [cytosol] + H2O [cytosol] + Nickel [cytosol] -> ADP [cytosol] + H+ [cytosol] + Nickel [periplasm] + Phosphate [cytosol]
   Genes: ZntA
   Rhea 15560, 15559; MetaNetX MNXR101955

106. Nickel (+2) transport in via permease (no H+) (NI2tpp)
   Nickel [periplasm] -> Nickel [cytosol]
   Genes: CorA
   Rhea 29833, 29831; MetaNetX MNXR101958

107. Nickle (Ni+2) transport out via proton antiport (periplasm) (NI2t3pp)
   H+ [periplasm] + Nickel [cytosol] -> H+ [cytosol] + Nickel [periplasm]
   Genes: FieF or ZitB
   MetaNetX MNXR101956

108. Nickel transport via ABC system (uptake, periplasm) (NI2uabcpp), EC 3.6.3.24
   ATP [cytosol] + H2O [cytosol] + Nickel [periplasm] -> ADP [cytosol] + H+ [cytosol] + Nickel [cytosol] + Phosphate [cytosol]
   Genes: (NikA and NikB and NikC and NikD and NikE) or MgtA
   Rhea 15557, 15558; MetaNetX MNXR101959

109. Zinc (Zn+2) ABC transporter, efflux (periplasm) (ZN2abcpp), EC 3.6.3.5
   ATP [cytosol] + H2O [cytosol] + Zinc [cytosol] -> ADP [cytosol] + H+ [cytosol] + Phosphate [cytosol] + Zinc [periplasm]
   Genes: ZntA
   Rhea 20622, 20624; MetaNetX MNXR105277

110. Zinc transport in via permease (no H+) (ZN2tpp)
   Zinc [periplasm] -> Zinc [cytosol]
   Genes: ZupT
   Rhea 29353, 29351; MetaNetX MNXR105280

111. Zinc (Zn+2) transport out via proton antiport (periplasm) (ZN2t3pp)
   H+ [periplasm] + Zinc [cytosol] -> H+ [cytosol] + Zinc [periplasm]
   Genes: FieF or ZitB
   Rhea 28842, 28840; MetaNetX MNXR105278

112. Zinc (Zn+2) transport via ABC system (periplasm) (ZNabcpp), EC 3.6.3.5
   ATP [cytosol] + H2O [cytosol] + Zinc [periplasm] -> ADP [cytosol] + H+ [cytosol] + Phosphate [cytosol] + Zinc [cytosol]
   Genes: ZnuA and ZnuB and ZnuC
   Rhea 29796, 29798; MetaNetX MNXR105281

Genes: CusC, CusF, CusB, CusA, ChaA, YrbG, ZntA, FieF, ZitB, ZupT, ArsC, GrxB, CueO, CopA, PspE, ClcA, ClcB, CorA, Fes, SsuD, FeoB, MntH, FecB, FecC, FecD, FecE, FepB, FepC, FepD, FepG, FhuB, FhuC, FhuD, TolC, FhuF, KdpA, KdpB, KdpC, Deleted, SapD, TrkA, TrkH, Kch, TrkG, Kup, MdfA, KefB, KefC, ModA, YbhA, ModC, CysA, CysU, CysW, Sbp, CysP, MgtA, NarK, NarU, NhaB, NhaA, PitB, PitA, PstA, PstB, PstC, PstS, AmtB, NikA, NikB, NikC, NikD, NikE, YchM, YnfE, YnfF, YnfG, YnfH, NirC, ZnuA, ZnuB, ZnuC